# Adenylate kinase 1 (ADK1, YDR226W, UniProt P07170); also called AK 1, ATP-AMP transphosphorylase 1, Adenylate kinase cytosolic and mitochondrial

Organism: Saccharomyces cerevisiae S288C
EC: 2.7.4.3
Location: Cytoplasm, cytosol. Mitochondrion intermembrane space
General function: Involved in ATP binding
Specific function: Catalyzes the reversible transfer of the terminal phosphate group between ATP and AMP. Small ubiquitous enzyme involved in energy metabolism and nucleotide synthesis that is essential for maintenance and cell growth. Functions both in the cytoplasm and mitochondrion intermembrane space

## Reactions
Adenosine monophosphate + Adenosine triphosphate <=> ADP
Adenosine monophosphate + GTP <=> ADP + Guanosine diphosphate
Adenosine monophosphate + ITP <=> IDP + ADP

## Pathways
Purine metabolism (ec00230)

## Metabolites
Adenosine monophosphate; Adenosine triphosphate; Guanosine diphosphate; GTP; ITP; IDP; ADP

## Gene Ontology
Function: binding; nucleoside binding; purine nucleoside binding; adenyl nucleotide binding; adenyl ribonucleotide binding; ATP binding; kinase activity; nucleotide kinase activity; catalytic activity; phosphotransferase activity, phosphate group as acceptor; transferase activity; nucleobase, nucleoside, nucleotide kinase activity; adenylate kinase activity; transferase activity, transferring phosphorus-containing groups
Process: cellular nitrogen compound metabolic process; nucleobase, nucleoside, nucleotide and nucleic acid metabolic process; metabolic process; nitrogen compound metabolic process

## References
PMID 2834097, PMID 2821496, PMID 2848829, PMID 7885847, PMID 9169867, PMID 17322287, PMID 3004985, PMID 12045196, PMID 14562106, PMID 17563356, PMID 7670369, PMID 8594191